A human gene variant entry

[Variations]
  positive

[Networks]
  Nuclear receptor signaling (cancer) (nt06227)
  Breast cancer (nt06270)

[Diseases]
  Breast cancer (H00031)

Name of this variant: ESR1 positive
KEGG variant 2099v1, Homo sapiens
Type: 
Gene: ESR1  estrogen receptor 1

[References]
  Zhang MH et al. Estrogen receptor-positive breast cancer molecular signatures and therapeutic potentials (Review). Biomed Rep 2:41-52 (2014) doi:10.3892/br.2013.187
  Nadji M et al. Immunohistochemistry of estrogen and progesterone receptors reconsidered: experience with 5,993 breast cancers. Am J Clin Pathol 123:21-7 (2005) doi:10.1309/4WV79N2GHJ3X1841
